MNXR96988: Cysteamine oxygenase

Reaction: cysteamine (MNXM1226) + O2 (MNXM735438) = H(+) (MNXM1) + hypotaurine (MNXM726)
Mass and charge balanced.
Compounds:
- cysteamine (MNXM1226; chebi:58029), C2H8NS, charge 1, SMILES [NH3+]CCS
- O2 (MNXM735438; chebi:15379), O2, charge 0, SMILES O=O
- H(+) (MNXM1; mnx:PROTON), H, charge 1, SMILES [H+]
- hypotaurine (MNXM726; chebi:57853), C2H7NO2S, charge 0, SMILES [NH3+]CCS(=O)[O-]
EC numbers: 1.13.11.19 (cysteamine dioxygenase)

The same reaction in each source database:
- BiGG CYSAMO (Cysteamine oxygenase): 2 H+ + Hypotaurine; 2-Aminoethanesulfinic acid = O2 O2 + Cysteamine C2H8NS
- BiGG CYSAMO_cho (Cysteamine oxygenase): H+ + Hypotaurine; 2-Aminoethanesulfinic acid = O2 O2 + Cysteamine C2H8NS
- BiGG CYSAMOe (Cysteamine:Oxygen Oxidoreductase, Extracellular): H+ + Hypotaurine; 2-Aminoethanesulfinic acid = O2 O2 + Cysteamine C2H8NS
- KEGG R02467 (cysteamine:oxygen oxidoreductase): Cysteamine + Oxygen <=> Hypotaurine
- MetaCyc CYSTEAMINE-DIOXYGENASE-RXN: dioxygen + cysteamine => H+ + hypotaurine
- Rhea 14409: cysteamine + O2 = hypotaurine + H(+)
- ModelSEED rxn01785 (Cysteamine:oxygen oxidoreductase; 2-aminoethanethiol:oxygen oxidoreductase; R02467; cysteamine dioxygenase; cysteamine oxygenase; cysteamine:oxygen oxidoreductase; persulfurase): O2 + Cysteamine = H+ + Hypotaurine
- VMH CYSAMOe: O2 + cysteaminium => h + Hypotaurine
- VMH r0539: O2 + cysteaminium => h + Hypotaurine
